adenosine kinase
Rhea reaction RHEA:20824

Enzyme classification: EC 2.7.1.20, adenosine kinase
Equation: adenosine + ATP = AMP + ADP + H(+)
Left side:
- adenosine: CHEBI:16335; formula C10H13N5O4, charge 0; SMILES Nc1ncnc2c1ncn2[C@@H]1O[C@H](CO)[C@@H](O)[C@H]1O
- ATP [ATP(4−)]: CHEBI:30616; formula C10H12N5O13P3, charge -4; SMILES Nc1ncnc2c1ncn2[C@@H]1O[C@H](COP(=O)([O-])OP(=O)([O-])OP(=O)([O-])[O-])[C@@H](O)[C@H]1O
Right side:
- AMP [adenosine 5'-monophosphate(2−)]: CHEBI:456215; formula C10H12N5O7P, charge -2; SMILES Nc1ncnc2c1ncn2[C@@H]1O[C@H](COP(=O)([O-])[O-])[C@@H](O)[C@H]1O
- ADP [ADP(3−)]: CHEBI:456216; formula C10H12N5O10P2, charge -3; SMILES Nc1ncnc2c1ncn2[C@@H]1O[C@H](COP(=O)([O-])OP(=O)([O-])[O-])[C@@H](O)[C@H]1O
- H(+) [hydron]: CHEBI:15378; formula H, charge 1; SMILES [H+]
Reaction SMILES (left to right): NC1=C2N=CN([C@@H]3O[C@H](CO)[C@@H](O)[C@H]3O)C2=NC=N1.NC1=NC=NC2=C1N=CN2[C@@H]1O[C@H](COP(=O)([O-])OP(=O)([O-])OP(=O)([O-])[O-])[C@@H](O)[C@H]1O>>NC1=NC=NC2=C1N=CN2[C@@H]1O[C@H](COP(=O)([O-])[O-])[C@@H](O)[C@H]1O.NC1=NC=NC2=C1N=CN2[C@@H]1O[C@H](COP(=O)([O-])OP(=O)([O-])[O-])[C@@H](O)[C@H]1O.[H+]
Status: approved, chemically balanced.
Gene Ontology function: GO:0004001 adenosine kinase activity
Cross-references: MetaCyc ADENOSINE-KINASE-RXN; M-CSA M0209; Reactome R-HSA-109624.6; KEGG R00185

Enzymes curated in Swiss-Prot (17 proteins, 16 organisms):
- Arabidopsis thaliana (Mouse-ear cress): ADK2, Adenosine kinase 2 (Q9LZG0; physiological direction left-to-right; experimental; PMID:11115893); ADK1, Adenosine kinase 1 (Q9SF85; physiological direction left-to-right; experimental; PMID:11115893)
- Cricetulus griseus (Chinese hamster) (Cricetulus barabensis griseus): ADK, Adenosine kinase (P55262; physiological direction left-to-right; experimental; PMID:8917457)
- Homo sapiens (Human): ADK, Adenosine kinase (P55263; physiological direction left-to-right; experimental; PMID:21963049, PMID:40840445, PMID:6246102, PMID:8577746, PMID:9070863)
- Mus musculus (Mouse): Adk, Adenosine kinase (P55264; physiological direction left-to-right; experimental; PMID:15317590)
- Mycobacterium tuberculosis (strain ATCC 25177 / H37Ra): adoK, Adenosine kinase (A5U4N0; experimental; PMID:14594827)
- Mycobacterium tuberculosis (strain ATCC 25618 / H37Rv): adoK, Adenosine kinase (P9WID5; experimental; PMID:14594827, PMID:16511094)
- Rattus norvegicus (Rat): Adk, Adenosine kinase (Q64640; physiological direction left-to-right; experimental; PMID:9070863)
- Saccharomyces cerevisiae (strain ATCC 204508 / S288c) (Baker's yeast): ADO1, Adenosine kinase (P47143; experimental; PMID:14558146)
- Thermoplasma acidophilum (strain ATCC 25905 / DSM 1728 / JCM 9062 / NBRC 15155 / AMRC-C165): Ta0880, Nucleoside kinase (Q9HJT3; experimental; PMID:23161756)
- Dictyostelium discoideum (Social amoeba): adk, Adenosine kinase (Q54MB5; by similarity)
- Mycobacterium bovis (strain ATCC BAA-935 / AF2122/97): adoK, Adenosine kinase (P83736; by similarity)
- Mycobacterium tuberculosis (strain CDC 1551 / Oshkosh): adoK, Adenosine kinase (P9WID4; by similarity)
- Physcomitrium patens (Spreading-leaved earth moss) (Physcomitrella patens): ADK, Adenosine kinase (O49923; by similarity)
- Schizophyllum commune (Split gill fungus): ADK, Adenosine kinase (O93919; by similarity)
- Schizosaccharomyces pombe (strain 972 / ATCC 24843) (Fission yeast): ado1, Adenosine kinase (P78825; by similarity)
- Toxoplasma gondii: AK, Adenosine kinase (Q9TVW2; by similarity)

Literature: PMID:9843365, PMID:40840445, PMID:14594827, PMID:14832298, PMID:14907737
